Enzyme: CAMK4
Organism: Homo sapiens
Modification: phosphorylation
Protein name: Calcium/calmodulin-dependent protein kinase type IV

Substrates and sites (the sources may list a subunit or partner of the modifying enzyme):
CAMK1: Thr177 [KEA; PMID 7641687, 8253780]
CAMK2A: Ser332 [PhosphoSite]
CAMK4: Ser12 [BEL-Large-Corpus, KEA; PMID 8702940, 11096122]; Ser13 [KEA; PMID 8702940]; Ser336 [KEA; PMID 8636117]; Ser341 [HPRD, KEA, PhosphoSite, phosphoELM; PMID 17192257]; Ser360 [HPRD, KEA, PhosphoSite, phosphoELM; PMID 17192257, 19413330]
CREB1: Ser133 [HPRD, KEA, PhosphoSite, phosphoELM; PMID 11018520, 11160957, 11175347, 11698596, 11909979, 11969286, 12235136, 12356771, 15733869, 7958915, 8688081, 8887554, 9528766, 9687510, 9829964]
CREBBP: Ser302 [HPRD, KEA, SIGNOR, phosphoELM; PMID 11970865]
EP300: Ser24 [KEA, phosphoELM; PMID 12590608]
GSK3B: Ser9 [SIGNOR, Sparser; PMID 25070845, 32531122]
HDAC4: Ser246 [KEA, dbPTM; PMID 10958686]; Ser467 [HPRD, KEA, PhosphoSite, SIGNOR, dbPTM, phosphoELM; PMID 11470791, 18669648, 10958686]; Ser632 [HPRD, KEA, PhosphoSite, SIGNOR, dbPTM, phosphoELM; PMID 11470791, 18669648, 19651622, 20068231, 10958686]
HDAC5: Ser259 [KEA, PhosphoSite, SIGNOR, phosphoELM; PMID 11081517, 11114197, 15367659, 12058061]; Ser260 [HPRD, KEA, PhosphoSite, phosphoELM; PMID 11081517, 11114197, 15367659]; Ser498 [KEA, PhosphoSite, SIGNOR, phosphoELM; PMID 11081517, 11114197, 15367659, 12058061]; Ser499 [HPRD, KEA, PhosphoSite, phosphoELM; PMID 11081517, 11114197, 15367659]
HNRNPL: Ser544 [PhosphoSite, SIGNOR; PMID 22570490]
KRT18: Ser53 [KEA, dbPTM; PMID 1374067, 15368451, 7523419, 16424149, 17924679, 18669648, 19007248]
NOS1: Ser852 [HPRD, KEA, SIGNOR; PMID 10400690, 10874031, 12630910, 1375933]; Ser886 [HPRD, PhosphoSite, phosphoELM]
NOVA2: Ser25 [PhosphoSite, SIGNOR; PMID 32492405]; Thr27 [PhosphoSite, SIGNOR; PMID 32492405]; Ser194 [PhosphoSite, SIGNOR; PMID 32492405]
NUMB: Ser276 [PhosphoSite]
PHB2: Ser91 [PhosphoSite, REACH, SIGNOR; PMID 21689744, 23521790]
PLN: Thr17 [KEA; PMID 9468536]
RELA: Ser536 [HPRD, PhosphoSite, phosphoELM]
SPR: Ser213 [KEA, PhosphoNetworks; PMID 11825621]
STMN1: Ser16 [HPRD, PhosphoSite, REACH, SIGNOR, Sparser, phosphoELM; PMID 10366852, 22108198, 7925472]